EC 5.4.99.36: isomultiflorenol synthase (BRENDA)
Reaction: (3S)-2,3-epoxy-2,3-dihydrosqualene = isomultiflorenol
Class: Isomerases > Intramolecular transferases > Transferring other groups
Synonyms: IMS1, isomultiflorenol synthase, LcIMS1
MetaCyc pathways: pentacyclic triterpene biosynthesis

Hayashi, H.; Huang, P.; Inoue, K.; Hiraoka, N.; Ikeshiro, Y.; Yazaki, K.; Tanaka, S.; Kushiro, T.; Shibuya, M.; Ebizuka, Y. Molecular cloning and characterization of isomultiflorenol synthase, a new triterpene synthase from Luffa cylindrica, involved in biosynthesis of bryonolic acid (2001), Eur. J. Biochem., 268, 6311-6317.
Organisms: Luffa aegyptiaca
Protein: IMS1 (Q948R6)
Substrates and products: (S)-squalene-2,3-epoxide -> isomultiflorenol
Function: physiological function (isomultiflorenol synthase is an oxidosqualene cyclase involved in bryonolic acid biosynthesis in cultured Luffa cells)
Expression: up-regulated (isomultiflorenol synthase mRNA is low during the early stages of cell growth and accumulats to relatively high levels in the late stages)
Cloning: expressed in ERG7-deficient Saccharomyces cerevisiae mutant GIL77
Names used: IMS1; isomultiflorenol synthase